Organism: Homo sapiens
EC: 1.2.1.28, 1.2.1.5, 1.2.1.7
Location: Cytoplasm
General function: Involved in oxidoreductase activity
Specific function: ALDHs play a major role in the detoxification of alcohol-derived acetaldehyde. They are involved in the metabolism of corticosteroids, biogenic amines, neurotransmitters, and lipid peroxidation. This protein preferentially oxidizes aromatic aldehyde substrates. It may play a role in the oxidation of toxic aldehydes.
Domains: Aldedh (PF00171)

## Reactions
An aldehyde + NAD(P)(+) + Water = a carboxylate + NAD(P)H (experimental data)
reaction R00711 (experimental data)
reaction R00904 (experimental data)
reaction R02536 (experimental data)
reaction R02537 (experimental data)
reaction R02695 (experimental data)
reaction R02697 (experimental data)
reaction R03300 (experimental data)
reaction R03302 (experimental data)
reaction R04882 (experimental data)
reaction R04883 (experimental data)
reaction R04888 (experimental data)
reaction R04889 (experimental data)
reaction R04891 (experimental data)
reaction R04892 (experimental data)
reaction R04996 (experimental data)
reaction R07104 (experimental data)
reaction R08282 (experimental data)
reaction R08283 (experimental data)
reaction R08307 (experimental data)

## Associated metabolites
Methylimidazole acetaldehyde; Methylimidazoleacetic acid; Phenylacetaldehyde; Phenylacetic acid; Homovanillin; 3-Methoxy-4-hydroxyphenylglycolaldehyde; 3,4-Dihydroxymandelaldehyde; 3,4-Dihydroxybenzeneacetic acid; 3,4-Dihydroxymandelic acid; 3,4-Dihydroxyphenylacetaldehyde; Homovanillic acid; p-Hydroxyphenylacetic acid; Vanillylmandelic acid; NAD; Acetic acid; NADP; Acetaldehyde; Water; NADPH; Hydrogen Ion; 3-Aminopropionaldehyde; beta-Alanine; NADH; 4-Hydroxyphenylacetaldehyde; Chloral hydrate; Trichloroacetic acid; Aldophosphamide; Carboxyphosphamide; 3-Carbamoyl-2-phenylpropionaldehyde; 3-Carbamoyl-2-phenylpropionic acid

## Pathways
Alkaptonuria (SMP00169); beta-Alanine metabolism (map00410); Chemical carcinogenesis - DNA adducts (map05204); Cyclophosphamide Action Pathway (SMP00447); Cyclophosphamide Metabolism Pathway (SMP00604); D-glyceric acidura (SMP00529); Disulfiram Action Pathway (SMP00429); Dopamine beta-hydroxylase deficiency (SMP00498); Drug metabolism - cytochrome P450 (map00982); Familial lipoprotein lipase deficiency (SMP00530); Felbamate Metabolism Pathway (SMP00633); Glycerol Kinase Deficiency (SMP00187); Glycerolipid Metabolism (SMP00039); Glycolysis / Gluconeogenesis (map00010); Hawkinsinuria (SMP00190); Histidine metabolism (SMP00044); Histidine metabolism (map00340); Histidinemia (SMP00191); Ifosfamide Action Pathway (SMP00448); Ifosfamide Metabolism Pathway (SMP00605); Metabolism of xenobiotics by cytochrome P450 (map00980); Monoamine oxidase-a deficiency (MAO-A) (SMP00533); Phenylalanine metabolism (map00360); Tyrosine metabolism (map00350); Tyrosine metabolism (map00350); Tyrosinemia Type I (SMP00218); Tyrosinemia, transient, of the newborn (SMP00494)

## Gene Ontology
Biological process: aging; response to hypoxia; cellular aldehyde metabolic process; response to cAMP; positive regulation of cell proliferation; response to glucocorticoid stimulus; response to nutrient; response to drug
Cellular component: cytosol; endoplasmic reticulum
Function: oxidoreductase activity; oxidoreductase activity, acting on the aldehyde or oxo group of donors; oxidoreductase activity, acting on the aldehyde or oxo group of donors, nad or nadp as acceptor; catalytic activity; aldehyde dehydrogenase [nad(p)+] activity
Molecular function: aldehyde dehydrogenase [NAD(P)+] activity; alcohol dehydrogenase (NADP+) activity; aldehyde dehydrogenase (NAD) activity; 3-chloroallyl aldehyde dehydrogenase activity
Process: cellular aldehyde metabolic process; oxidation reduction; cellular metabolic process; metabolic process

## References
PMID 15489334, PMID 19608861, PMID 16625196, PMID 1737758, PMID 8493892, PMID 2037078, PMID 1905102, PMID 9250352

Protein: Aldehyde dehydrogenase, dimeric NADP-preferring (gene ALDH3A1, UniProt P30838, HMDBP00292, locus 17p11.2); also called ALDHIII, Aldehyde dehydrogenase 3, Aldehyde dehydrogenase family 3 member A1